avarol
Homo sapiens, Comparative Toxicogenomics Database, MeSH C023663

Avarol analog results in decreased expression of mRNA:
- CXCL8, PTGS2, TNF (PMID 16973179)

Avarol analog results in decreased expression of protein:
- PTGS2, TNF (PMID 16973179)
